MNXR165671: ADP-ribosyl-[dinitrogen reductase] hydrolase

Reaction: L-arginyl-[dinitrogen reductase] + ADP-beta-D-ribose = N(omega)-alpha-(ADP-D-ribosyl)-L-arginyl-[dinitrogen reductase] + H2O
Not balanced or not checked.
Compounds:
- L-arginyl-[dinitrogen reductase] (MNXM1090225; rheaG:10789)
- ADP-beta-D-ribose (MNXM1104545; chebi:191409), C15H23N5O14P2, charge 0, SMILES NC1=C2N=CN([C@@H]3O[C@H](COP(=O)(O)OP(=O)(O)OC[C@H]4O[C@@H](O)[C@H](O)[C@@H]4O)[C@@H](O)[C@H]3O)C2=NC=N1
- N(omega)-alpha-(ADP-D-ribosyl)-L-arginyl-[dinitrogen reductase] (MNXM1090226; rheaG:10791)
- H2O (WATER; mnx:WATER), H2O, charge 0, SMILES [H]O[H]
EC numbers: 3.2.2.24 (ADP-ribosyl-[dinitrogen reductase] hydrolase)

The same reaction in each source database:
- Rhea 14493: N(omega)-alpha-(ADP-D-ribosyl)-L-arginyl-[dinitrogen reductase] + H2O = L-arginyl-[dinitrogen reductase] + ADP-D-ribose
